Reactions recorded in BMDB (Bos taurus)

DG(16:0/20:1(11Z)/0:0) + Erucoyl-CoA => TG(16:0/20:1(11Z)/22:1(13Z)) + Coenzyme A; enzyme: diacylglycerol o-acyltransferase 1
DG(16:0/20:1(11Z)/0:0) + Clupanodonyl CoA => TG(16:0/20:1(11Z)/22:5(7Z,10Z,13Z,16Z,19Z)) + Coenzyme A; enzyme: diacylglycerol o-acyltransferase 1
DG(16:0/20:1(11Z)/0:0) + Tetracosanoyl-CoA => TG(16:0/20:1(11Z)/24:0) + Coenzyme A; enzyme: diacylglycerol o-acyltransferase 1
DG(16:0/20:2(11Z,14Z)/0:0) + 5Z,8Z,11Z,14Z-eicosatetraenonyl-CoA => TG(16:0/20:2(11Z,14Z)/20:4(5Z,8Z,11Z,14Z))[iso6] + Coenzyme A; enzyme: diacylglycerol o-acyltransferase 1
DG(16:0/20:2(11Z,14Z)/0:0) + Docosanoyl-CoA => TG(16:0/20:2n6/22:0) + Coenzyme A; enzyme: diacylglycerol o-acyltransferase 1
DG(16:0/20:2(11Z,14Z)/0:0) + Erucoyl-CoA => TG(16:0/20:2n6/22:1(13Z)) + Coenzyme A; enzyme: diacylglycerol o-acyltransferase 1
DG(16:0/20:2(11Z,14Z)/0:0) + Clupanodonyl CoA => TG(16:0/20:2n6/22:5(7Z,10Z,13Z,16Z,19Z)) + Coenzyme A; enzyme: diacylglycerol o-acyltransferase 1
DG(16:0/20:2(11Z,14Z)/0:0) + Tetracosanoyl-CoA => TG(16:0/20:2n6/24:0) + Coenzyme A; enzyme: diacylglycerol o-acyltransferase 1
DG(16:0/20:3(5Z,8Z,11Z)/0:0) + 5Z,8Z,11Z,14Z-eicosatetraenonyl-CoA => TG(16:0/20:3(5Z,8Z,11Z)/20:4(5Z,8Z,11Z,14Z)) + Coenzyme A; enzyme: diacylglycerol o-acyltransferase 1
DG(16:0/20:3(5Z,8Z,11Z)/0:0) + Docosanoyl-CoA => TG(16:0/20:3(5Z,8Z,11Z)/22:0) + Coenzyme A; enzyme: diacylglycerol o-acyltransferase 1
DG(16:0/20:3(5Z,8Z,11Z)/0:0) + Erucoyl-CoA => TG(16:0/20:3(5Z,8Z,11Z)/22:1(13Z)) + Coenzyme A; enzyme: diacylglycerol o-acyltransferase 1
DG(16:0/20:3(5Z,8Z,11Z)/0:0) + Clupanodonyl CoA => TG(16:0/20:3(5Z,8Z,11Z)/22:5(7Z,10Z,13Z,16Z,19Z)) + Coenzyme A; enzyme: diacylglycerol o-acyltransferase 1
DG(16:0/20:3(5Z,8Z,11Z)/0:0) + Tetracosanoyl-CoA => TG(16:0/20:3(5Z,8Z,11Z)/24:0) + Coenzyme A; enzyme: diacylglycerol o-acyltransferase 1
DG(16:0/20:3(8Z,11Z,14Z)/0:0) + 5Z,8Z,11Z,14Z-eicosatetraenonyl-CoA => TG(16:0/20:3n6/20:4(5Z,8Z,11Z,14Z)) + Coenzyme A; enzyme: diacylglycerol o-acyltransferase 1
DG(16:0/20:3(8Z,11Z,14Z)/0:0) + Docosanoyl-CoA => TG(16:0/20:3n6/22:0) + Coenzyme A; enzyme: diacylglycerol o-acyltransferase 1
DG(16:0/20:3(8Z,11Z,14Z)/0:0) + Erucoyl-CoA => TG(16:0/20:3n6/22:1(13Z)) + Coenzyme A; enzyme: diacylglycerol o-acyltransferase 1
DG(16:0/20:3(8Z,11Z,14Z)/0:0) + Clupanodonyl CoA => TG(16:0/20:3n6/22:5(7Z,10Z,13Z,16Z,19Z)) + Coenzyme A; enzyme: diacylglycerol o-acyltransferase 1
DG(16:0/20:3(8Z,11Z,14Z)/0:0) + Tetracosanoyl-CoA => TG(16:0/20:3n6/24:0) + Coenzyme A; enzyme: diacylglycerol o-acyltransferase 1
DG(16:0/20:4(5Z,8Z,11Z,14Z)/0:0) + 5Z,8Z,11Z,14Z-eicosatetraenonyl-CoA => TG(16:0/20:4(5Z,8Z,11Z,14Z)/20:4(5Z,8Z,11Z,14Z)) + Coenzyme A; enzyme: diacylglycerol o-acyltransferase 1
DG(16:0/20:4(5Z,8Z,11Z,14Z)/0:0) + Docosanoyl-CoA => TG(16:0/20:4(5Z,8Z,11Z,14Z)/22:0) + Coenzyme A; enzyme: diacylglycerol o-acyltransferase 1
DG(16:0/20:4(5Z,8Z,11Z,14Z)/0:0) + Erucoyl-CoA => TG(16:0/20:4(5Z,8Z,11Z,14Z)/22:1(13Z)) + Coenzyme A; enzyme: diacylglycerol o-acyltransferase 1
DG(16:0/20:4(5Z,8Z,11Z,14Z)/0:0) + Clupanodonyl CoA => TG(16:0/20:4(5Z,8Z,11Z,14Z)/22:5(7Z,10Z,13Z,16Z,19Z)) + Coenzyme A; enzyme: diacylglycerol o-acyltransferase 1
DG(16:0/20:4(5Z,8Z,11Z,14Z)/0:0) + Tetracosanoyl-CoA => TG(16:0/20:4(5Z,8Z,11Z,14Z)/24:0) + Coenzyme A; enzyme: diacylglycerol o-acyltransferase 1
DG(16:0/20:5(5Z,8Z,11Z,14Z,17Z)/0:0) + Docosanoyl-CoA => TG(16:0/20:5(5Z,8Z,11Z,14Z,17Z)/22:0) + Coenzyme A; enzyme: diacylglycerol o-acyltransferase 1
DG(16:0/20:5(5Z,8Z,11Z,14Z,17Z)/0:0) + Erucoyl-CoA => TG(16:0/20:5(5Z,8Z,11Z,14Z,17Z)/22:1(13Z)) + Coenzyme A; enzyme: diacylglycerol o-acyltransferase 1
DG(16:0/20:5(5Z,8Z,11Z,14Z,17Z)/0:0) + Clupanodonyl CoA => TG(16:0/20:5(5Z,8Z,11Z,14Z,17Z)/22:5(7Z,10Z,13Z,16Z,19Z)) + Coenzyme A; enzyme: diacylglycerol o-acyltransferase 1
DG(16:0/20:5(5Z,8Z,11Z,14Z,17Z)/0:0) + Tetracosanoyl-CoA => TG(16:0/20:5(5Z,8Z,11Z,14Z,17Z)/24:0) + Coenzyme A; enzyme: diacylglycerol o-acyltransferase 1
DG(16:0/22:0/0:0) + Docosanoyl-CoA => TG(16:0/22:0/22:0) + Coenzyme A; enzyme: diacylglycerol o-acyltransferase 1
DG(16:0/22:0/0:0) + Erucoyl-CoA => TG(16:0/22:0/22:1(13Z)) + Coenzyme A; enzyme: diacylglycerol o-acyltransferase 1
DG(16:0/22:0/0:0) + Clupanodonyl CoA => TG(16:0/22:0/22:5(7Z,10Z,13Z,16Z,19Z)) + Coenzyme A; enzyme: diacylglycerol o-acyltransferase 1
DG(16:0/22:0/0:0) + Tetracosanoyl-CoA => TG(16:0/22:0/24:0) + Coenzyme A; enzyme: diacylglycerol o-acyltransferase 1
DG(16:0/22:1(13Z)/0:0) + Erucoyl-CoA => TG(16:0/22:1(13Z)/22:1(13Z)) + Coenzyme A; enzyme: diacylglycerol o-acyltransferase 1
DG(16:0/22:1(13Z)/0:0) + Clupanodonyl CoA => TG(16:0/22:1(13Z)/22:5(7Z,10Z,13Z,16Z,19Z)) + Coenzyme A; enzyme: diacylglycerol o-acyltransferase 1
DG(16:0/22:1(13Z)/0:0) + Tetracosanoyl-CoA => TG(16:0/22:1(13Z)/24:0) + Coenzyme A; enzyme: diacylglycerol o-acyltransferase 1
DG(16:0/22:2(13Z,16Z)/0:0) + Clupanodonyl CoA => TG(16:0/22:2(13Z,16Z)/22:5(7Z,10Z,13Z,16Z,19Z)) + Coenzyme A; enzyme: diacylglycerol o-acyltransferase 1
DG(16:0/22:2(13Z,16Z)/0:0) + Tetracosanoyl-CoA => TG(16:0/22:2(13Z,16Z)/24:0) + Coenzyme A; enzyme: diacylglycerol o-acyltransferase 1
DG(16:0/22:4(7Z,10Z,13Z,16Z)/0:0) + Clupanodonyl CoA => TG(16:0/22:4(7Z,10Z,13Z,16Z)/22:5(7Z,10Z,13Z,16Z,19Z)) + Coenzyme A; enzyme: diacylglycerol o-acyltransferase 1
DG(16:0/22:4(7Z,10Z,13Z,16Z)/0:0) + Tetracosanoyl-CoA => TG(16:0/22:4(7Z,10Z,13Z,16Z)/24:0) + Coenzyme A; enzyme: diacylglycerol o-acyltransferase 1
DG(16:0/22:5(4Z,7Z,10Z,13Z,16Z)/0:0) + Clupanodonyl CoA => TG(16:0/22:5(4Z,7Z,10Z,13Z,16Z)/22:5(7Z,10Z,13Z,16Z,19Z)) + Coenzyme A; enzyme: diacylglycerol o-acyltransferase 1
DG(16:0/22:5(4Z,7Z,10Z,13Z,16Z)/0:0) + Tetracosanoyl-CoA => TG(16:0/22:5(4Z,7Z,10Z,13Z,16Z)/24:0) + Coenzyme A; enzyme: diacylglycerol o-acyltransferase 1
DG(16:0/22:5(7Z,10Z,13Z,16Z,19Z)/0:0) + Clupanodonyl CoA => TG(16:0/22:5(7Z,10Z,13Z,16Z,19Z)/22:5(7Z,10Z,13Z,16Z,19Z)) + Coenzyme A; enzyme: diacylglycerol o-acyltransferase 1
DG(16:0/22:5(7Z,10Z,13Z,16Z,19Z)/0:0) + Tetracosanoyl-CoA => TG(16:0/22:5(7Z,10Z,13Z,16Z,19Z)/24:0) + Coenzyme A; enzyme: diacylglycerol o-acyltransferase 1
DG(16:0/22:6(4Z,7Z,10Z,13Z,16Z,19Z)/0:0) + Tetracosanoyl-CoA => TG(16:0/22:6(4Z,7Z,10Z,13Z,16Z,19Z)/24:0) + Coenzyme A; enzyme: diacylglycerol o-acyltransferase 1
DG(16:0/24:0/0:0) + Tetracosanoyl-CoA => TG(16:0/24:0/24:0) + Coenzyme A; enzyme: diacylglycerol o-acyltransferase 1
DG(16:1(9Z)/16:1(9Z)/0:0) + Palmitoleyl CoA => TG(16:1(9Z)/16:1(9Z)/16:1(9Z))[iso] + Coenzyme A; enzyme: diacylglycerol o-acyltransferase 1
DG(16:1(9Z)/16:1(9Z)/0:0) + Stearoyl-CoA => TG(16:1(9Z)/16:1(9Z)/18:0) + Coenzyme A; enzyme: diacylglycerol o-acyltransferase 1
DG(16:1(9Z)/16:1(9Z)/0:0) + Oleoyl-CoA => TG(16:1(9Z)/16:1(9Z)/18:1(9Z)) + Coenzyme A; enzyme: diacylglycerol o-acyltransferase 1
DG(16:1(9Z)/16:1(9Z)/0:0) + Gamma-linolenoyl-CoA => TG(16:1(9Z)/16:1(9Z)/18:3(6Z,9Z,12Z)) + Coenzyme A; enzyme: diacylglycerol o-acyltransferase 1
DG(16:1(9Z)/16:1(9Z)/0:0) + Eicosanoyl-CoA => TG(16:1(9Z)/16:1(9Z)/20:0) + Coenzyme A; enzyme: diacylglycerol o-acyltransferase 1
DG(16:1(9Z)/16:1(9Z)/0:0) + Gondoyl-CoA => TG(16:1(9Z)/16:1(9Z)/20:1(11Z)) + Coenzyme A; enzyme: diacylglycerol o-acyltransferase 1
DG(16:1(9Z)/16:1(9Z)/0:0) + 5Z,8Z,11Z,14Z-eicosatetraenonyl-CoA => TG(16:1(9Z)/16:1(9Z)/20:4(5Z,8Z,11Z,14Z)) + Coenzyme A; enzyme: diacylglycerol o-acyltransferase 1
DG(16:1(9Z)/16:1(9Z)/0:0) + Docosanoyl-CoA => TG(16:1(9Z)/16:1(9Z)/22:0)[iso3] + Coenzyme A; enzyme: diacylglycerol o-acyltransferase 1
DG(16:1(9Z)/16:1(9Z)/0:0) + Erucoyl-CoA => TG(16:1(9Z)/16:1(9Z)/22:1(13Z))[iso3] + Coenzyme A; enzyme: diacylglycerol o-acyltransferase 1
DG(16:1(9Z)/16:1(9Z)/0:0) + Clupanodonyl CoA => TG(16:1(9Z)/16:1(9Z)/22:5(7Z,10Z,13Z,16Z,19Z)) + Coenzyme A; enzyme: diacylglycerol o-acyltransferase 1
DG(16:1(9Z)/18:0/0:0) + Stearoyl-CoA => TG(16:1(9Z)/18:0/18:0) + Coenzyme A; enzyme: diacylglycerol o-acyltransferase 1
DG(16:1(9Z)/18:0/0:0) + Oleoyl-CoA => TG(16:1(9Z)/18:0/18:1(9Z)) + Coenzyme A; enzyme: diacylglycerol o-acyltransferase 1
DG(16:1(9Z)/18:0/0:0) + Gamma-linolenoyl-CoA => TG(16:1(9Z)/18:0/18:3(6Z,9Z,12Z))[iso6] + Coenzyme A; enzyme: diacylglycerol o-acyltransferase 1
DG(16:1(9Z)/18:0/0:0) + Eicosanoyl-CoA => TG(16:1(9Z)/18:0/20:0) + Coenzyme A; enzyme: diacylglycerol o-acyltransferase 1
DG(16:1(9Z)/18:0/0:0) + Gondoyl-CoA => TG(16:1(9Z)/18:0/20:1(11Z)) + Coenzyme A; enzyme: diacylglycerol o-acyltransferase 1
DG(16:1(9Z)/18:0/0:0) + 5Z,8Z,11Z,14Z-eicosatetraenonyl-CoA => TG(16:1(9Z)/18:0/20:4(5Z,8Z,11Z,14Z)) + Coenzyme A; enzyme: diacylglycerol o-acyltransferase 1